PTPRB (Homo sapiens): relations recorded in HumanCyc
The pairs below are inferred automatically from reactions and complexes. Any citations are for those, not for the pair itself.

PTPRB catalyses a step that precedes the step catalysed by SELENOO [PMID 30270044]; TPST1 [PMID 9501187]; TPST2.